MNXR154156: reaction in the MetaNetX namespace

Reaction: (S)-5-amino-3-oxohexanoate + acetyl-CoA = L-3-aminobutyryl-CoA + acetoacetate
Not balanced or not checked.
Compounds:
- (S)-5-amino-3-oxohexanoate (MNXM1092487; biggM:a53oh)
- acetyl-CoA (MNXM1104266; chebi:57288), C23H34N7O17P3S, charge -4, SMILES CC(=O)SCCNC(=O)CCNC(=O)[C@H](O)C(C)(C)COP(=O)([O-])OP(=O)([O-])OC[C@H]1O[C@@H](N2C=NC3=C2N=CN=C3N)[C@H](O)[C@@H]1OP(=O)([O-])[O-]
- L-3-aminobutyryl-CoA (MNXM1092495; biggM:ab3coa)
- acetoacetate (MNXM729595; chebi:13705), C4H5O3, charge -1, SMILES CC(=O)CC(=O)[O-]

The same reaction in each source database:
- BiGG A53C: Acetoacetate + L-3-aminobutyryl-CoA = Acetyl-CoA + 3 H+ + (S)-5-amino-3-oxohexanoate
